Phosphatase: DUPD1 (dual specificity phosphatase 29)
Species: Homo sapiens
Database: DEPOD

Protein substrates and sites (3):
- MAPK1 (mitogen-activated protein kinase 1): (in vivo); PMID 21199871
- MAPK3 (mitogen-activated protein kinase 3): (in vivo); PMID 21199871
- MAPK14 (mitogen-activated protein kinase 14): (in vitro and in vivo); PMID 21199871
